H4C6 (Homo sapiens): relations recorded in PhosphoSitePlus

H4C6 has its phosphorylation controlled by PAK2 [PMID 16674116, 16807684, 17494752, 18212344, 18669648, 19690332 and 35 more]; TNK2 [PMID 17360941, 18083107, 19764811, 20068231, 20164059, 20833797 and 16 more]; TRPM6 [PMID 17644761, 28784805, 30270107].